RGS13: pathway-derived functional interactions
Reactome functional interaction network. Organism: Homo sapiens.

RGS13 acts on [catalysis, same complex, shared input] GNAI1, GNAI2, GNAI3.
RGS13 acts on [catalysis] GNAO1.
RGS13 inhibits (-) [inhibition, same complex, shared input] GNA15.
RGS13 is functionally linked, without direction, to [same complex, shared input] GNA11, GNA14, GNAQ, GNAT3.